Causal activity model. Organism: Schizosaccharomyces pombe.

1. glucose-6-phosphate isomerase activity, enabled by pgi1 [GO_REF:0000033]
   occurs in: cytosol [GO_REF:0000033, PMID 16823372]
   part of: glycolytic process [GO_REF:0000111]
   provides input for step 2 (gfa1 L-glutamine:D-fructose-6-phosphate transaminase (isomerizing) activity) [GO_REF:0000033]
2. L-glutamine:D-fructose-6-phosphate transaminase (isomerizing) activity, enabled by gfa1 [GO_REF:0000033]
   occurs in: cytosol [PMID 16823372]
   output: 2-ammonio-2-deoxy-D-glucopyranose 6-phosphate(1-) (located in cytosol)
   part of: UDP-N-acetylglucosamine biosynthetic process [GO_REF:0000111]
3. glucosamine 6-phosphate N-acetyltransferase activity, enabled by gna1 [GO_REF:0000033]
   2-ammonio-2-deoxy-D-glucopyranose 6-phosphate(1-) (located in cytosol) => N-acetyl-D-glucosamine 6-phosphate(2-) (located in cytosol)
   occurs in: cytosol [PMID 16823372]
   part of: UDP-N-acetylglucosamine biosynthetic process [GO_REF:0000024]
4. phosphoacetylglucosamine mutase activity, enabled by SPAC1296.01c [GO_REF:0000033]
   N-acetyl-D-glucosamine 6-phosphate(2-) (located in cytosol) => N-acetyl-alpha-D-glucosamine 1-phosphate(2-) (located in cytosol) [GO_REF:0000033]
   occurs in: cytosol [PMID 16823372]
   part of: UDP-N-acetylglucosamine biosynthetic process [GO_REF:0000033]
5. phosphoacetylglucosamine mutase activity, enabled by SPAC13C5.05c [GO_REF:0000033]
   N-acetyl-D-glucosamine 6-phosphate(2-) (located in cytosol) => N-acetyl-alpha-D-glucosamine 1-phosphate(2-) (located in cytosol)
   occurs in: cytosol [PMID 16823372]
   part of: UDP-N-acetylglucosamine biosynthetic process [GO_REF:0000033]
6. UDP-N-acetylglucosamine diphosphorylase activity, enabled by uap1 [GO_REF:0000033]
   N-acetyl-alpha-D-glucosamine 1-phosphate(2-) (located in cytosol) => UDP-N-acetyl-alpha-D-glucosamine(2-) (located in cytosol) [GO_REF:0000033]
   occurs in: cytosol [PMID 16823372]
   part of: UDP-N-acetylglucosamine biosynthetic process [GO_REF:0000033]

Gene products: SPAC1296.01c, SPAC13C5.05c, gfa1, gna1, pgi1, uap1

Model: UDP-N-acetylglucosamine biosynthetic process (GO:0006048)